Caption: Model of the PPARγ signaling pathway in human macrophages in response to virulent M. tuberculosis or ManLAM. Shown is a schematic based on our results along with those in the literature of how virulent M. tuberculosis infection or ManLAM stimulation induces PPARγ-mediated immunosuppression in macrophages. M. tuberculosis or ManLAM binds to the MR, which leads to upregulation of PPARγ expression through an MR-dependent signaling pathway and, simultaneously, to activation of MAPK-p38-mediated cPLA2, which leads to the release and hydrolysis of AA from the plasma membrane to generate the ligand for PPARγ (15-d-PGJ2). Activated PPARγ heterodimerizes with RXR, and they bind to PPREs in the IL-8 and COX2 promoters, thereby inducing their expression as well as expression of the MR. Activation of PPARγ leads to transrepression of NF-κB activity but promotes the generation of Th2 cytokines through PGE2 production.
Paper: Mycobacterium tuberculosis Activates Human Macrophage Peroxisome Proliferator-Activated Receptor γ Linking Mannose Receptor Recognition to Regulation of Immune Responses. Murugesan V. S. Rajaram, et al. J Immunol. ;185(2):929-942. PMC3014549, F11
Pathway figure: The PPARG signaling pathway in human macrophages in response to virulent M
